Target: PSME3
Organism: Homo sapiens
Identifier: P61289
Protein name: Proteasome activator complex subunit 3

Regulation collected from pathway and interaction resources:
1. CHEK2 (Serine/threonine-protein kinase Chk2) activates PSME3 [PhosphoSite, REACH, SIGNOR, iPTMnet; PMID 25361978]
2. Signalling regulators without a cited paper, each activates PSME3: IFNA1, IFNA10, IFNA14, IFNA16, IFNA17, IFNA2, IFNA21, IFNA4, IFNA5, IFNA6, IFNA7, IFNA8, LTA [Wang]; IFNG, TNF [KEGG]
3. Signalling regulators without a cited paper, each inhibits PSME3: SNCA [Wang]
4. SMAD3 (SMAD family member 3) induces transcription of PSME3 [ExTRI, NTNU.Curated; PMID 24157709]
5. TP53 (Cellular tumor antigen p53) induces transcription of PSME3 [ExTRI, NTNU.Curated; PMID 24157709]
6. hsa-miR-7-5p targets the mRNA of PSME3 [miRTarBase, ncRDeathDB; PMID 24281414, 25511742]
7. Small molecules without a cited paper, each acts on PSME3: 11556711, 387447 [CancerDrugsDB]
8. Phosphorylation at Ser247 by CHEK2 [PhosphoSite, REACH, SIGNOR; PMID 25361978]
9. Binding partners, no direction known: ADAP1 [HPRD, SPIKE; PMID 16169070, 16713569]; ATN1 [HPRD, SPIKE; PMID 16713569]; ATP5F1B [HPRD, SPIKE; PMID 16169070, 16713569]; BBS2 [HPRD, HuRI, InnateDB, IntAct, SPIKE; PMID 16189514, 25416956, 32296183, 16713569]; CDR2L [HINT, HuRI, IntAct; PMID 33961781, 32296183]; COIL [HINT, HPRD, HuRI, IntAct, Lit-BM-17, SPIKE; PMID 33961781, 35271311, 16713569, 32296183, 26186194]; EAF1 [HuRI, IntAct; PMID 21516116, 25416956, 27107012, 32296183]; FXR2 [HPRD, SPIKE; PMID 16189514, 16713569]; HSPA5 [HPRD, SPIKE; PMID 16169070, 16713569]; ITPKB [HPRD, SPIKE; PMID 16189514, 16713569]; KANSL1 [HPRD, SPIKE; PMID 16189514]; MDM2 [HINT, HPRD, IntAct, SPIKE; PMID 18309296, 21084564]; NTAQ1 [HuRI, IntAct; PMID 27107012, 32296183]; NUDT18 [HPRD, SPIKE; PMID 16189514, 17145710]; PFDN5 [HuRI, IntAct; PMID 25416956, 32296183]; PRKAB2 [HuRI, IntAct; PMID 24722188, 25416956, 27107012, 32296183]; PRR13 [HuRI, IntAct; PMID 25416956, 32296183]; PSMA5 [HINT, Wang; PMID 33961781, 35271311]; PSMA7 [HINT, Wang; PMID 33961781, 35271311]; PSMB7 [HINT, Wang; PMID 33961781, 35271311]; PSMB9 [HINT, Wang; PMID 30833792, 33961781]; PSME3 [BioGRID, HINT, HPRD, HuRI, IntAct, Lit-BM-17; PMID 30602418, 35932807, 9325261, 16189514, 16169070, 25416956, 27107012, 32296183, 23612972]; SERF2 [HPRD, SPIKE; PMID 16189514, 16713569]; TBXA2R [HINT, Lit-BM-17; PMID 17202780, 17499743]; TNFAIP8L1 [HuRI, IntAct; PMID 25416956, 32296183]; TP53 [HINT, HPRD, SPIKE; PMID 18309296, 21084564]; WDR25 [HPRD, HuRI, SPIKE; PMID 16189514]; ZCCHC10 [HPRD, HuRI, IntAct, SPIKE; PMID 16189514, 25416956, 32296183, 16713569]

Intercellular roles and location: intracellular